Drug: Firmonertinib mesylate (USAN)
KEGG drug D12957

Properties
  Formula: C28H31F3N8O2. CH4SO3
  Exact mass: 664.2403
  Mol weight: 664.70

Efficacy
  Antineoplastic, Receptor tyrosine kinase inhibitor

Targets
  EGFR* [HSA_VAR:1956v2]

Pathways of the targets
  MAPK signaling pathway (hsa04010)
  ErbB signaling pathway (hsa04012)
  Pathways in cancer (hsa05200)

Class
  Antineoplastic
  DG01918  Tyrosine kinase inhibitor
  DG01917  Receptor tyrosine kinase inhibitor

Classification
  Anatomical Therapeutic Chemical (ATC) classification > L ANTINEOPLASTIC AND IMMUNOMODULATING AGENTS > L01 ANTINEOPLASTIC AGENTS > L01E PROTEIN KINASE INHIBITORS > L01EB Epidermal growth factor receptor (EGFR) tyrosine kinase inhibitors > L01EB12 Firmonertinib
  Drug groups > Antineoplastic > DG01918  Tyrosine kinase inhibitor > DG01917  Receptor tyrosine kinase inhibitor > DG03322  Firmonertinib
  Target-based classification of drugs > Protein kinases > Receptor tyrosine kinases (RTK) > EGFR family > EGFR* [HSA_VAR:1956v2]

Comment
  ATC code: L01EB12
  Chemical structure group: DG03322

Cross-references
  CAS: 2130958-55-1
  PubChem: 503268977
